MNXR132785: N-acetylneuraminate synthase

Reaction: N-Pentanoylmannosamine (MNXM168584) + H(+) (MNXM1) + phosphoenolpyruvate (MNXM73) + H2O (WATER) = N-Pentanoylneuraminate (MNXM168585) + phosphate (MNXM9)
Mass and charge balanced.
Compounds:
- N-Pentanoylmannosamine (MNXM168584; sabiorkM:18841), C11H21NO6, charge 0, SMILES CCCCC(O)=N[C@@H]1C(O)O[C@H](CO)[C@@H](O)[C@@H]1O
- H(+) (MNXM1; mnx:PROTON), H, charge 1, SMILES [H+]
- phosphoenolpyruvate (MNXM73; chebi:58702), C3H2O6P, charge -3, SMILES C=C(OP(=O)([O-])[O-])C(=O)[O-]
- H2O (WATER; mnx:WATER), H2O, charge 0, SMILES [H]O[H]
- N-Pentanoylneuraminate (MNXM168585; sabiorkM:18842), C14H25NO9, charge 0, SMILES CCCCC(O)=N[C@@H]([C@@H](O)[C@H](O)[C@H](O)CO)[C@@H](O)CC(=O)C(=O)O
- phosphate (MNXM9; chebi:43474), HO4P, charge -2, SMILES [H]OP(=O)([O-])[O-]
EC numbers: 2.5.1.56 (N-acetylneuraminate synthase)

The same reaction in each source database:
- SABIO-RK 6543: Phosphoenolpyruvate + H2O + N-Pentanoylmannosamine = Phosphate + N-Pentanoylneuraminate
